D-tagatose 6-phosphate degradation in Staphylococcus aureus (strain USA300 / TCH1516)

Class: Carbohydrate metabolism

Sub-pathway: D-glyceraldehyde 3-phosphate and glycerone phosphate from D-tagatose 6-phosphate
Step 1 of 2: Tagatose-6-phosphate kinase, gene lacC (USA300HOU_2186), UniProt A8YYG0, EC 2.7.1.144
  D-tagatofuranose 6-phosphate + ATP = D-tagatofuranose 1,6-bisphosphate + ADP + H(+) [RHEA:12420]
  Evidence for the pathway: by sequence model
Step 2 of 2: Tagatose 1,6-diphosphate aldolase, gene lacD (USA300HOU_2185), UniProt A8YYF9, EC 4.1.2.40
  D-tagatofuranose 1,6-bisphosphate = D-glyceraldehyde 3-phosphate + dihydroxyacetone phosphate [RHEA:22948]
  Evidence for the pathway: by sequence model
